Oxidizedferredoxin (cpd11621) in ModelSEED biochemistry

formula Fe2R4S6, charge 6, mass 308.0

Synonyms: Oxidized ferredoxin

KEGG C00139; BiGG fdxox

Formed in:
- 2 H+ + 2 Reducedferredoxin <=> 2 Oxidizedferredoxin + H2 (rxn05759, EC 1.12.7.2, 1.12.99.-)
- NADP + H+ + Reducedferredoxin <=> NADPH + Oxidizedferredoxin (rxn05937, EC 1.18.1.2)
- CO2 + Acetyl-CoA + H+ + Reducedferredoxin <=> CoA + Pyruvate + Oxidizedferredoxin (rxn05938, EC 1.2.7.1)
- CO2 + H+ + Succinyl-CoA + Reducedferredoxin <=> CoA + 2-Oxoglutarate + Oxidizedferredoxin (rxn05939, EC 1.2.7.3)
- 2 H+ + 5-10-Methylenetetrahydrofolate + Reducedferredoxin <=> 5-Methyltetrahydrofolate + Oxidizedferredoxin (rxn05942, EC 1.5.7.1)
- O2 + 2 H+ + Progesterone + Reducedferredoxin <=> H2O + 11beta-Hydroxyprogesterone + Oxidizedferredoxin (rxn06133, EC 1.14.15.4)
- O2 + 2 H+ + Cortodoxone + Reducedferredoxin <=> H2O + Cortisol + Oxidizedferredoxin (rxn06262, EC 1.14.15.4)
- 2 H+ + 6-Hydroxynicotinate + Reducedferredoxin <=> 1,4,5,6-Tetrahydro-6-oxonicotinate + Oxidizedferredoxin (rxn06329, EC 1.3.7.1)
- O2 + 2 H+ + DOC + Reducedferredoxin <=> H2O + Corticosterone + Oxidizedferredoxin (rxn06507, EC 1.14.15.4)
- 16 H2O + 16 ATP + N2 + 8 Reducedferredoxin <=> 16 ADP + 16 Phosphate + 2 NH3 + 6 H+ + 8 Oxidizedferredoxin + H2 (rxn06874, EC 1.18.6.1)
- H2O + ATP + H+ + Ethyne + Reducedferredoxin <=> ADP + Phosphate + Ethylene + Oxidizedferredoxin (rxn06926, EC 1.18.6.1)
- O2 + 2 H+ + Choline + 2 Reducedferredoxin <=> H2O + Betaine aldehyde hydrate + 2 Oxidizedferredoxin (rxn06954, EC 1.14.15.7)
- 4 H+ + Biliverdin + Reducedferredoxin <=> (3Z)-Phycocyanobilin + Oxidizedferredoxin (rxn06980, EC 1.3.7.5)
- 2 H+ + Biliverdin + Reducedferredoxin <=> 15,16-Dihydrobiliverdin + Oxidizedferredoxin (rxn06981, EC 1.3.7.2)
- 2 H+ + 15,16-Dihydrobiliverdin + Reducedferredoxin <=> (3Z)-Phycoerythrobilin + Oxidizedferredoxin (rxn06982, EC 1.3.7.3)
- NAD + H+ + Reducedferredoxin <=> NADH + Oxidizedferredoxin (rxn06990, EC 1.18.1.3)
- O2 + 2 H+ + Choline + 2 Reducedferredoxin <=> 2 H2O + Betaine aldehyde + 2 Oxidizedferredoxin (rxn07270, EC 1.14.15.7)
- 16 H2O + 16 ATP + 8 Reducedferredoxin <=> 16 ADP + 16 Phosphate + 16 H+ + 8 Oxidizedferredoxin + 8 e- (rxn11947, EC 1.18.6.1)
- O2 + 2 H+ + 17alpha-Hydroxyprogesterone + Reducedferredoxin <=> H2O + 21-Deoxycortisol + Oxidizedferredoxin (rxn11982, EC 1.14.15.4)
- O2 + 2 H+ + 17alpha,21-Dihydroxypregnenolone + Reducedferredoxin <=> H2O + 11beta,17alpha,21-Trihydroxypregnenolone + Oxidizedferredoxin (rxn12002, EC 1.14.15.4)
- CO2 + Acetyl-CoA + H+ + 2 Reducedferredoxin <=> CoA + Pyruvate + 2 Oxidizedferredoxin (rxn13974, EC 1.2.7.-, 1.2.7.1)
- CO2 + H+ + Succinyl-CoA + 2 Reducedferredoxin <=> CoA + 2-Oxoglutarate + 2 Oxidizedferredoxin (rxn14048, EC 1.2.7.3)
- H+ + 2-C-methyl-D-erythritol2-4-cyclodiphosphate + 2 Reducedferredoxin <=> H2O + 1-Hydroxy-2-methyl-2-butenyl 4-diphosphate + 2 Oxidizedferredoxin (rxn14070, EC 1.17.7.1)
- NADP + H+ + 2 Reducedferredoxin <=> NADPH + 2 Oxidizedferredoxin (rxn14159, EC 1.18.1.2)
- 2 H+ + 5-10-Methylenetetrahydrofolate + 2 Reducedferredoxin <=> 5-Methyltetrahydrofolate + 2 Oxidizedferredoxin (rxn14396, EC 1.5.7.1)
- 2 H+ + Chlorophyllide + Reducedferredoxin <=> Oxidizedferredoxin + 3-Vinylbacteriochlorophyllide a (rxn15923)
- 3 H+ + Reducedferredoxin + 3-Hydroxyethylchlorophyllide a <=> Oxidizedferredoxin + 3-Hydroxyethylbacteriochlorophyllide a (rxn15930)
- 3 H+ + 2 Reducedferredoxin + 7(1)-Hydroxychlorophyll a <=> H2O + Chlorophyll a + 2 Oxidizedferredoxin (rxn15941, EC 1.17.7.2)
- 2 H+ + trdox + 2 Reducedferredoxin <=> trdrd + 2 Oxidizedferredoxin (rxn16344, EC 1.8.7.2)
- O2 + 2 H+ + Progesterone + Reducedferredoxin <=> H2O + Oxidizedferredoxin + 15beta-Hydroxyprogesterone (rxn16430, EC 1.14.15.8)
- 5 H2O + 5 ATP + 3 Reducedferredoxin <=> 5 ADP + 5 Phosphate + 5 H+ + 3 Oxidizedferredoxin (rxn31380)
- 10 2-Oxoglutarate + 10 L-Glutamine + 20 H+ + 7 Reducedferredoxin <=> 20 L-Glutamate + 7 Oxidizedferredoxin (rxn31383)
- Nitrite + Reducedferredoxin <=> H2O + NH3 + Oxidizedferredoxin (rxn31402)
- Sulfite + Reducedferredoxin <=> H2O + H2S + Oxidizedferredoxin (rxn31409)
- 5 NADP + 5 H+ + 3 Reducedferredoxin <=> 5 NADPH + 3 Oxidizedferredoxin (rxn31414)
- O2 + Choline + Reducedferredoxin <=> H2O + Betaine aldehyde + Oxidizedferredoxin (rxn31521)
- 5 H+ + 5 2-C-methyl-D-erythritol2-4-cyclodiphosphate + 2 Reducedferredoxin <=> 5 H2O + 5 1-Hydroxy-2-methyl-2-butenyl 4-diphosphate + 2 Oxidizedferredoxin (rxn31548)
- Oxidizedferredoxin [inside] <=> Oxidizedferredoxin [outside] (rxn33219)
- Reducedferredoxin + 2 Plastocyanin(Cu2+) <=> Oxidizedferredoxin + 2 Plastocyanin(Cu+) (rxn34201)
- O2 + beta-Carotene + Reducedferredoxin <=> H2O + Echinenone + Oxidizedferredoxin (rxn34637)
- 2 H2O + 2 ATP + Benzoyl-CoA + Reducedferredoxin <=> 2 ADP + 2 Phosphate + Cyclohexa-1,5-dienecarbonyl-CoA + Oxidizedferredoxin (rxn39342)
- 2 H+ + 4-Hydroxybenzoyl-CoA + Reducedferredoxin <=> H2O + Benzoyl-CoA + Oxidizedferredoxin (rxn39495)
- O2 + Reducedferredoxin + Spirilloxanthin <=> H2O + Oxidizedferredoxin + 2-Ketospirilloxanthin (rxn39815, EC 1.14.15.9)
- O2 + Reducedferredoxin + 2-Ketospirilloxanthin <=> H2O + Oxidizedferredoxin + 2,2'-Diketospirilloxanthin (rxn39816)
- O2 + Reducedferredoxin + Spheroidene <=> H2O + Oxidizedferredoxin + Spheroidenone (rxn39820)
- CoA + CO2 + H+ + Reducedferredoxin + Methylcorrinoid <=> H2O + Acetyl-CoA + Oxidizedferredoxin + Corrinoid (rxn39948)
- O2 + 2 H+ + Reducedferredoxin + 1-Deoxypentalenate <=> H2O + Oxidizedferredoxin + Pentalenate (rxn40047, EC 1.14.15.11)
- O2 + 2 H+ + 2 Reducedferredoxin + Pentalenolactone F <=> 2 H2O + 2 Oxidizedferredoxin + Pentalenolactone (rxn40051, EC 1.14.19.8)
- 3 O2 + 5 H+ + 6 Reducedferredoxin + Cyclo(L-leucyl-L-leucyl) <=> 4 H2O + 6 Oxidizedferredoxin + Pulcherriminic acid (rxn40154, EC 1.14.15.13)
- 2 H+ [inside] + FADH2 [inside] + 2 Reducedferredoxin [inside] <=> FAD [inside] + 2 Oxidizedferredoxin [inside] + 2 H2 [outside] (rxn48576)
Consumed in:
- 2 L-Glutamate + Oxidizedferredoxin <=> 2-Oxoglutarate + L-Glutamine + 2 H+ + Reducedferredoxin (rxn05760, EC 1.4.7.1)
- 2 H2O + NH3 + 6 Oxidizedferredoxin <=> 7 H+ + Nitrite + 6 Reducedferredoxin (rxn05893, EC 1.7.7.1)
- H2O + Nitrite + 2 Oxidizedferredoxin <=> 3 H+ + Nitrate + 2 Reducedferredoxin (rxn05894, EC 1.7.7.2)
- 3 H2O + H2S + 3 Oxidizedferredoxin <=> 6 H+ + Sulfite + 3 Reducedferredoxin (rxn05902, EC 1.8.7.1)
- CoA + 2-Oxobutyrate + Oxidizedferredoxin <=> CO2 + H+ + Propionyl-CoA + Reducedferredoxin (rxn05940, EC 1.2.7.1, 1.2.7.2)
- H2O + p-Cresol + Oxidizedferredoxin <=> O2 + Toluol + Ferredoxin (rxn06413, EC 1.14.15.-)
- Selenide + Oxidizedferredoxin <=> Selenite + Reducedferredoxin (rxn06422, EC 1.8.7.1)
- H2O + Calcidiol + Oxidizedferredoxin <=> O2 + 2 H+ + Vitamin D3 + Reducedferredoxin (rxn06424, EC 1.14.13.-)
- (3Z)-Phytochromobilin + Oxidizedferredoxin <=> 2 H+ + Biliverdin + Reducedferredoxin (rxn06451, EC 1.3.7.4)
- H2O + CO + Oxidizedferredoxin <=> CO2 + 3 H+ + Reducedferredoxin (rxn07189, EC 1.2.7.4)
- H2O + RCHO + 2 Oxidizedferredoxin <=> 2 H+ + 2 Reducedferredoxin + Acid (rxn07190, EC 1.2.7.5)
- H2O + Glyceraldehyde3-phosphate + Oxidizedferredoxin <=> 3 H+ + 3-Phosphoglycerate + Reducedferredoxin (rxn07191, EC 1.2.7.5, 1.2.7.6)
- CoA + Indolepyruvate + Oxidizedferredoxin <=> CO2 + H+ + S-2-(Indol-3-yl)acetyl-CoA + Reducedferredoxin (rxn07193, EC 1.2.7.8)
- H2O + Phenylcarbinol + Oxidizedferredoxin <=> O2 + 2 H+ + Toluol + Reducedferredoxin (rxn11959, EC 1.14.13.-, 1.14.15.-)
- 3 H2O + Selenide + 6 Oxidizedferredoxin <=> 7 H+ + Selenite + 6 Reducedferredoxin (rxn11987, EC 1.8.7.1)
- (3Z)-Phytochromobilin + 2 Oxidizedferredoxin <=> 2 H+ + Biliverdin + 2 Reducedferredoxin (rxn11991, EC 1.3.7.4)
- 2 L-Glutamate + 2 Oxidizedferredoxin <=> 2-Oxoglutarate + L-Glutamine + 2 H+ + 2 Reducedferredoxin (rxn12822, EC 1.4.7.1)
- Formate + Oxidizedferredoxin <=> CO2 + H+ + Reducedferredoxin (rxn13775, EC 1.2.2.1)
- CoA + 3-Methyl-2-oxobutanoate + 2 Oxidizedferredoxin <=> CO2 + H+ + Isobutyryl-CoA + 2 Reducedferredoxin (rxn13962, EC 1.2.7.7)
- 3 H2O + H2S + 6 Oxidizedferredoxin <=> 6 H+ + Sulfite + 6 Reducedferredoxin (rxn14057, EC 1.8.7.1)
- H2O + D-Glyceraldehyde + Oxidizedferredoxin <=> 3 H+ + Glycerate + Reducedferredoxin (rxn14108, EC 1.2.7.5)
- CoA + 3MOP + 2 Oxidizedferredoxin <=> CO2 + H+ + 2-Methylbutyryl-CoA + 2 Reducedferredoxin (rxn14109, EC 1.2.7.7)
- CoA + 4MOP + 2 Oxidizedferredoxin <=> CO2 + H+ + Isovaleryl-CoA + 2 Reducedferredoxin (rxn14152, EC 1.2.7.7)
- CoA + 2-Oxobutyrate + 2 Oxidizedferredoxin <=> CO2 + H+ + Propionyl-CoA + 2 Reducedferredoxin (rxn14178, EC 1.2.7.1, 1.2.7.2)
- H2O + p-Cresol + 4 Oxidizedferredoxin <=> 4 H+ + p-Hydroxybenzaldehyde + 4 Reducedferredoxin (rxn14227, EC 1.17.99.1)
- H2O + p-Cresol + 2 Oxidizedferredoxin <=> O2 + 2 H+ + Toluol + 2 Reducedferredoxin (rxn15411, EC 1.14.15.-)
- Oxalate + 2 Oxidizedferredoxin <=> 2 CO2 + 2 Reducedferredoxin (rxn16328, EC 1.2.7.10)
- (3Z)-Phycoerythrobilin + 2 Oxidizedferredoxin <=> 4 H+ + Biliverdin + 2 Reducedferredoxin (rxn16333, EC 1.3.7.6)
- NAD + 2 Oxidizedferredoxin + 2 H2 <=> NADH + 3 H+ + 2 Reducedferredoxin (rxn16350, EC 1.12.1.4)
- Oxidizedferredoxin + hn + Reduced plastocyanin <=> Reducedferredoxin + Oxidized plastocyanin (rxn16384, EC 1.97.1.12)
- H2O + Selenide + Oxidizedferredoxin <=> Selenite + Reducedferredoxin (rxn31438)
- 2 L-Glutamate + 2 Oxidizedferredoxin <=> 2-Oxoglutarate + 2 H+ + Glutamine + 2 Reducedferredoxin (rxn33968, EC 1.4.7.1)
- H2S + 3 Oxidizedferredoxin <=> Sulfite + 3 Reducedferredoxin (rxn34007, EC 1.8.7.1)
- H2O + NH3 + 3 Oxidizedferredoxin + Mitochindrial Hydroxide <=> Nitrite + 3 Reducedferredoxin (rxn34010, EC 1.7.7.2)
- Oxidizedferredoxin + 2 hn + 2 Plastocyanin(Cu+) <=> Reducedferredoxin + 2 Plastocyanin(Cu2+) (rxn34263)
- 4 NADPH + O2 + Oxidizedferredoxin + Palmitoyl-ACP <=> 2 H2O + 4 NADP + 2 H+ + Reducedferredoxin + Hexadecenoyl-ACP (rxn34706)
- 4 NADPH + O2 + Oxidizedferredoxin + Stearoyl-[acyl-carrier protein] <=> 2 H2O + 4 NADP + Reducedferredoxin + cis-octadec-9-enoyl-[acyl-carrier protein] ((9Z)-n-C18:1) (rxn34707)
- 4 NADPH + O2 + Oxidizedferredoxin + Digalactosyldiacylglycerol (1-(9Z)-octadecenoyl,2-(7Z,10Z)-hexadecadienoyl, 18:1(9Z)/16:2(7Z,10Z)) <=> 2 H2O + 4 NADP + Reducedferredoxin + Digalactosyldiacylglycerol (1-(9Z)-octadecenoyl,2-(4Z,7Z,10Z)-hexadecatrienoyl, 18:1(9Z)/16:3(4Z,7Z,10Z)) (rxn34892)
- 4 NADPH + O2 + Oxidizedferredoxin + Digalactosyldiacylglycerol (1-(9Z,12Z)-octadecadienoyl,2-(7Z,10Z)-hexadecadienoyl, 18:2(9Z,12Z)/16:2(7Z,10Z)) <=> 2 H2O + 4 NADP + Reducedferredoxin + Digalactosyldiacylglycerol (1-(9Z,12Z)-octadecadienoyl,2-(4Z,7Z,10Z)-hexadecatrienoyl, 18:2(9Z,12Z)/16:3(4Z,7Z,10Z)) (rxn34893)
- 4 NADPH + O2 + Oxidizedferredoxin + Digalactosyldiacylglycerol (1-(9Z,12Z,15Z)-octadecatrienoyl,2-(7Z,10Z)-hexadecadienoyl, 18:3(9Z,12Z,15Z)/16:2(7Z,10Z)) <=> 2 H2O + 4 NADP + Reducedferredoxin + Digalactosyldiacylglycerol (1-(9Z,12Z,15Z)-octadecatrienoyl,2-(4Z,7Z,10Z)-hexadecatrienoyl, 18:3(9Z,12Z,15Z)/16:3(4Z,7Z,10Z)) (rxn34894)
- 4 NADPH + O2 + Oxidizedferredoxin + Digalactosyldiacylglycerol (1-(9Z,12Z,15Z)-octadecatrienoyl,2-(4Z,7Z,10Z)-hexadecatrienoyl, 18:3(9Z,12Z,15Z)/16:3(4Z,7Z,10Z)) <=> 2 H2O + 4 NADP + Reducedferredoxin + Digalactosyldiacylglycerol (1-(9Z,12Z,15Z)-octadecatrienoyl,2-(4Z,7Z,10Z,13Z)-hexadecatetraenoyl, 18:3(9Z,12Z,15Z)/16:4(4Z,7Z,10Z,13Z)) (rxn34895)
- 4 NADPH + O2 + Oxidizedferredoxin + Digalactosyldiacylglycerol (1-(9Z)-octadecenoyl,2-hexadecanoyl, 18:1(9Z)/16:0) <=> 2 H2O + 4 NADP + Reducedferredoxin + Digalactosyldiacylglycerol (1-(9Z)-octadecenoyl,2-(7Z)-hexadecenoyl, 18:1(9Z)/16:1(7Z)) (rxn34896)
- 4 NADPH + O2 + Oxidizedferredoxin + Digalactosyldiacylglycerol (1-(9Z,12Z)-octadecadienoyl,2-hexadecanoyl, 18:2(9Z,12Z)/16:0) <=> 2 H2O + 4 NADP + Reducedferredoxin + Digalactosyldiacylglycerol (1-(9Z,12Z)-octadecadienoyl,2-(7Z)-hexadecenoyl, 18:2(9Z,12Z)/16:1(7Z)) (rxn34897)
- 4 NADPH + O2 + Oxidizedferredoxin + Digalactosyldiacylglycerol (1-(9Z)-octadecenoyl,2-(7Z,10Z)-hexadecadienoyl, 18:1(9Z)/16:2(7Z,10Z)) <=> 2 H2O + 4 NADP + Reducedferredoxin + Digalactosyldiacylglycerol (1-(9Z)-octadecenoyl,2-(7Z,10Z,13Z)-hexadecatrienoyl, 18:1(9Z)/16:3(7Z,10Z,13Z)) (rxn34916)
- 4 NADPH + O2 + Oxidizedferredoxin + Digalactosyldiacylglycerol (1-(9Z,12Z)-octadecadienoyl,2-(7Z,10Z)-hexadecadienoyl, 18:2(9Z,12Z)/16:2(7Z,10Z)) <=> 2 H2O + 4 NADP + Reducedferredoxin + Digalactosyldiacylglycerol (1-(9Z,12Z)-octadecadienoyl,2-(7Z,10Z,13Z)-hexadecatrienoyl, 18:2(9Z,12Z)/16:3(7Z,10Z,13Z)) (rxn34917)
- 4 NADPH + O2 + Oxidizedferredoxin + Digalactosyldiacylglycerol (1-(9Z,12Z)-octadecadienoyl,2-hexadecanoyl, 18:2(9Z,12Z)/16:0) <=> 2 H2O + 4 NADP + Reducedferredoxin + Digalactosyldiacylglycerol (1-(9Z,12Z,15Z)-octadecatrienoyl,2-hexadecanoyl, 18:3(9Z,12Z,15Z)/16:0) (rxn34918)
- 4 NADPH + O2 + Oxidizedferredoxin + Digalactosyldiacylglycerol (1-(9Z,12Z)-octadecadienoyl,2-(7Z,10Z)-hexadecadienoyl, 18:2(9Z,12Z)/16:2(7Z,10Z)) <=> 2 H2O + 4 NADP + Reducedferredoxin + Digalactosyldiacylglycerol (1-(9Z,12Z,15Z)-octadecatrienoyl,2-(7Z,10Z)-hexadecadienoyl, 18:3(9Z,12Z,15Z)/16:2(7Z,10Z)) (rxn34919)
- 4 NADPH + O2 + Oxidizedferredoxin + Digalactosyldiacylglycerol (1-(9Z,12Z)-octadecadienoyl,2-(4Z,7Z,10Z)-hexadecatrienoyl, 18:2(9Z,12Z)/16:3(4Z,7Z,10Z)) <=> 2 H2O + 4 NADP + Reducedferredoxin + Digalactosyldiacylglycerol (1-(9Z,12Z,15Z)-octadecatrienoyl,2-(4Z,7Z,10Z)-hexadecatrienoyl, 18:3(9Z,12Z,15Z)/16:3(4Z,7Z,10Z)) (rxn34920)
- 4 NADPH + O2 + Oxidizedferredoxin + Digalactosyldiacylglycerol (1-(9Z,12Z)-octadecadienoyl,2-(7Z,10Z,13Z)-hexadecatrienoyl, 18:2(9Z,12Z)/16:3(7Z,10Z,13Z)) <=> 2 H2O + 4 NADP + Reducedferredoxin + Digalactosyldiacylglycerol (1-(9Z,12Z,15Z)-octadecatrienoyl,2-(7Z,10Z,13Z)-hexadecatrienoyl, 18:3(9Z,12Z,15Z)/16:3(7Z,10Z,13Z)) (rxn34921)
- 4 NADPH + O2 + Oxidizedferredoxin + Digalactosyldiacylglycerol (1-(9Z,12Z,15Z)-octadecatrienoyl,2-(7Z,10Z)-hexadecadienoyl, 18:3(9Z,12Z,15Z)/16:2(7Z,10Z)) <=> 2 H2O + 4 NADP + Reducedferredoxin + Digalactosyldiacylglycerol (1-(9Z,12Z,15Z)-octadecatrienoyl,2-(7Z,10Z,13Z)-hexadecatrienoyl, 18:3(9Z,12Z,15Z)/16:3(7Z,10Z,13Z)) (rxn34922)
- 4 NADPH + O2 + Oxidizedferredoxin + Digalactosyldiacylglycerol (1-(9Z,12Z,15Z)-octadecatrienoyl,2-(7Z,10Z,13Z)-hexadecatrienoyl, 18:3(9Z,12Z,15Z)/16:3(7Z,10Z,13Z)) <=> 2 H2O + 4 NADP + Reducedferredoxin + Digalactosyldiacylglycerol (1-(9Z,12Z,15Z)-octadecatrienoyl,2-(4Z,7Z,10Z,13Z)-hexadecatetraenoyl, 18:3(9Z,12Z,15Z)/16:4(4Z,7Z,10Z,13Z)) (rxn34923)
- 4 NADPH + O2 + Oxidizedferredoxin + Digalactosyldiacylglycerol (1-(9Z)-octadecenoyl,2-(7Z)-hexadecenoyl, 18:1(9Z)/16:1(7Z)) <=> 2 H2O + 4 NADP + Reducedferredoxin + Digalactosyldiacylglycerol (1-(9Z)-octadecenoyl,2-(7Z,10Z)-hexadecadienoyl, 18:1(9Z)/16:2(7Z,10Z)) (rxn34924)
- 4 NADPH + O2 + Oxidizedferredoxin + Digalactosyldiacylglycerol (1-(9Z)-octadecenoyl,2-hexadecanoyl, 18:1(9Z)/16:0) <=> 2 H2O + 4 NADP + Reducedferredoxin + Digalactosyldiacylglycerol (1-(9Z,12Z)-octadecadienoyl,2-hexadecanoyl, 18:2(9Z,12Z)/16:0) (rxn34925)
- 4 NADPH + O2 + Oxidizedferredoxin + Digalactosyldiacylglycerol (1-(9Z)-octadecenoyl,2-(7Z)-hexadecenoyl, 18:1(9Z)/16:1(7Z)) <=> 2 H2O + 4 NADP + Reducedferredoxin + Digalactosyldiacylglycerol (1-(9Z,12Z)-octadecadienoyl,2-(7Z)-hexadecenoyl, 18:2(9Z,12Z)/16:1(7Z)) (rxn34926)
- 4 NADPH + O2 + Oxidizedferredoxin + Digalactosyldiacylglycerol (1-(9Z)-octadecenoyl,2-(9Z)-hexadecenoyl, 18:1(9Z)/16:1(9Z)) <=> 2 H2O + 4 NADP + Reducedferredoxin + Digalactosyldiacylglycerol (1-(9Z,12Z)-octadecadienoyl,2-(9Z)-hexadecenoyl, 18:2(9Z,12Z)/16:1(9Z)) (rxn34927)
- 4 NADPH + O2 + Oxidizedferredoxin + Digalactosyldiacylglycerol (1-(9Z)-octadecenoyl,2-(7Z,10Z)-hexadecadienoyl, 18:1(9Z)/16:2(7Z,10Z)) <=> 2 H2O + 4 NADP + Reducedferredoxin + Digalactosyldiacylglycerol (1-(9Z,12Z)-octadecadienoyl,2-(7Z,10Z)-hexadecadienoyl, 18:2(9Z,12Z)/16:2(7Z,10Z)) (rxn34928)
- 4 NADPH + O2 + Oxidizedferredoxin + Digalactosyldiacylglycerol (1-(9Z,12Z)-octadecadienoyl,2-(7Z)-hexadecenoyl, 18:2(9Z,12Z)/16:1(7Z)) <=> 2 H2O + 4 NADP + Reducedferredoxin + Digalactosyldiacylglycerol (1-(9Z,12Z)-octadecadienoyl,2-(7Z,10Z)-hexadecadienoyl, 18:2(9Z,12Z)/16:2(7Z,10Z)) (rxn34929)
- 4 NADPH + O2 + Oxidizedferredoxin + Digalactosyldiacylglycerol (1-(9Z)-octadecenoyl,2-(4Z,7Z,10Z)-hexadecatrienoyl, 18:1(9Z)/16:3(4Z,7Z,10Z)) <=> 2 H2O + 4 NADP + Reducedferredoxin + Digalactosyldiacylglycerol (1-(9Z,12Z)-octadecadienoyl,2-(4Z,7Z,10Z)-hexadecatrienoyl, 18:2(9Z,12Z)/16:3(4Z,7Z,10Z)) (rxn34930)
- 4 NADPH + O2 + Oxidizedferredoxin + Digalactosyldiacylglycerol (1-(9Z)-octadecenoyl,2-(7Z,10Z,13Z)-hexadecatrienoyl, 18:1(9Z)/16:3(7Z,10Z,13Z)) <=> 2 H2O + 4 NADP + Reducedferredoxin + Digalactosyldiacylglycerol (1-(9Z,12Z)-octadecadienoyl,2-(7Z,10Z,13Z)-hexadecatrienoyl, 18:2(9Z,12Z)/16:3(7Z,10Z,13Z)) (rxn34931)
- 4 NADPH + O2 + Oxidizedferredoxin + Monogalactosyldiacylglycerol (1-(9Z)-octadecenoyl,2-(7Z,10Z,13Z)-hexadecatrienoyl, 18:1(9Z)/16:3(7Z,10Z,13Z)) <=> 2 H2O + 4 NADP + Reducedferredoxin + Monogalactosyldiacylglycerol (1-(9Z)-octadecenoyl,2-(4Z,7Z,10Z,13Z)-hexadecatetraenoyl, 18:1(9Z)/16:4(4Z,7Z,10Z,13Z)) (rxn34968)
- 4 NADPH + O2 + Oxidizedferredoxin + Monogalactosyldiacylglycerol (1-(9Z,12Z)-octadecadienoyl,2-(7Z,10Z)-hexadecadienoyl, 18:2(9Z,12Z)/16:2(7Z,10Z)) <=> 2 H2O + 4 NADP + Reducedferredoxin + Monogalactosyldiacylglycerol (1-(9Z,12Z)-octadecadienoyl,2-(4Z,7Z,10Z)-hexadecatrienoyl, 18:2(9Z,12Z)/16:3(4Z,7Z,10Z)) (rxn34969)
- 4 NADPH + O2 + Oxidizedferredoxin + Monogalactosyldiacylglycerol (1-(9Z,12Z)-octadecadienoyl,2-(7Z,10Z,13Z)-hexadecatrienoyl, 18:2(9Z,12Z)/16:3(7Z,10Z,13Z)) <=> 2 H2O + 4 NADP + Reducedferredoxin + Monogalactosyldiacylglycerol (1-(9Z,12Z)-octadecadienoyl,2-(4Z,7Z,10Z,13Z)-hexadecatetraenoyl, 18:2(9Z,12Z)/16:4(4Z,7Z,10Z,13Z)) (rxn34970)
- 4 NADPH + O2 + Oxidizedferredoxin + Monogalactosyldiacylglycerol (1-(9Z,12Z,15Z)-octadecatrienoyl,2-(7Z,10Z)-hexadecadienoyl, 18:3(9Z,12Z,15Z)/16:2(7Z,10Z)) <=> 2 H2O + 4 NADP + Reducedferredoxin + Monogalactosyldiacylglycerol (1-(9Z,12Z,15Z)-octadecatrienoyl,2-(4Z,7Z,10Z)-hexadecatrienoyl, 18:3(9Z,12Z,15Z)/16:3(4Z,7Z,10Z)) (rxn34971)
- 4 NADPH + O2 + Oxidizedferredoxin + Monogalactosyldiacylglycerol (1-(9Z,12Z,15Z)-octadecatrienoyl,2-(4Z,7Z,10Z)-hexadecatrienoyl, 18:3(9Z,12Z,15Z)/16:3(4Z,7Z,10Z)) <=> 2 H2O + 4 NADP + Reducedferredoxin + Monogalactosyldiacylglycerol (1-(9Z,12Z,15Z)-octadecatrienoyl,2-(4Z,7Z,10Z,13Z)-hexadecatetraenoyl, 18:3(9Z,12Z,15Z)/16:4(4Z,7Z,10Z,13Z)) (rxn34972)
- 4 NADPH + O2 + Oxidizedferredoxin + Monogalactosyldiacylglycerol (1-(9Z)-octadecenoyl,2-hexadecanoyl, 18:1(9Z)/16:0) <=> 2 H2O + 4 NADP + Reducedferredoxin + Monogalactosyldiacylglycerol (1-(9Z)-octadecenoyl,2-(7Z)-hexadecenoyl, 18:1(9Z)/16:1(7Z)) (rxn34973)
- 4 NADPH + O2 + Oxidizedferredoxin + Monogalactosyldiacylglycerol (1-(9Z,12Z)-octadecadienoyl,2-hexadecanoyl, 18:2(9Z,12Z)/16:0) <=> 2 H2O + 4 NADP + Reducedferredoxin + Monogalactosyldiacylglycerol (1-(9Z,12Z)-octadecadienoyl,2-(7Z)-hexadecenoyl, 18:2(9Z,12Z)/16:1(7Z)) (rxn34974)
- 4 NADPH + O2 + Oxidizedferredoxin + Monogalactosyldiacylglycerol (1-(9Z)-octadecenoyl,2-(7Z,10Z)-hexadecadienoyl, 18:1(9Z)/16:2(7Z,10Z)) <=> 2 H2O + 4 NADP + Reducedferredoxin + Monogalactosyldiacylglycerol (1-(9Z)-octadecenoyl,2-(7Z,10Z,13Z)-hexadecatrienoyl, 18:1(9Z)/16:3(7Z,10Z,13Z)) (rxn34977)
- 4 NADPH + O2 + Oxidizedferredoxin + Monogalactosyldiacylglycerol (1-(9Z,12Z)-octadecadienoyl,2-(7Z,10Z)-hexadecadienoyl, 18:2(9Z,12Z)/16:2(7Z,10Z)) <=> 2 H2O + 4 NADP + Reducedferredoxin + Monogalactosyldiacylglycerol (1-(9Z,12Z)-octadecadienoyl,2-(7Z,10Z,13Z)-hexadecatrienoyl, 18:2(9Z,12Z)/16:3(7Z,10Z,13Z)) (rxn34978)
- 4 NADPH + O2 + Oxidizedferredoxin + Monogalactosyldiacylglycerol (1-(9Z,12Z)-octadecadienoyl,2-(4Z,7Z,10Z)-hexadecatrienoyl, 18:2(9Z,12Z)/16:3(4Z,7Z,10Z)) <=> 2 H2O + 4 NADP + Reducedferredoxin + Monogalactosyldiacylglycerol (1-(9Z,12Z)-octadecadienoyl,2-(4Z,7Z,10Z,13Z)-hexadecatetraenoyl, 18:2(9Z,12Z)/16:4(4Z,7Z,10Z,13Z)) (rxn34979)
- 4 NADPH + O2 + Oxidizedferredoxin + Monogalactosyldiacylglycerol (1-(9Z,12Z)-octadecadienoyl,2-hexadecanoyl, 18:2(9Z,12Z)/16:0) <=> 2 H2O + 4 NADP + Reducedferredoxin + Monogalactosyldiacylglycerol (1-(9Z,12Z,15Z)-octadecatrienoyl,2-hexadecanoyl, 18:3(9Z,12Z,15Z)/16:0) (rxn34980)
- 4 NADPH + O2 + Oxidizedferredoxin + Monogalactosyldiacylglycerol (1-(9Z,12Z)-octadecadienoyl,2-(7Z,10Z)-hexadecadienoyl, 18:2(9Z,12Z)/16:2(7Z,10Z)) <=> 2 H2O + 4 NADP + Reducedferredoxin + Monogalactosyldiacylglycerol (1-(9Z,12Z,15Z)-octadecatrienoyl,2-(7Z,10Z)-hexadecadienoyl, 18:3(9Z,12Z,15Z)/16:2(7Z,10Z)) (rxn34981)
- 4 NADPH + O2 + Oxidizedferredoxin + Monogalactosyldiacylglycerol (1-(9Z,12Z)-octadecadienoyl,2-(4Z,7Z,10Z)-hexadecatrienoyl, 18:2(9Z,12Z)/16:3(4Z,7Z,10Z)) <=> 2 H2O + 4 NADP + Reducedferredoxin + Monogalactosyldiacylglycerol (1-(9Z,12Z,15Z)-octadecatrienoyl,2-(4Z,7Z,10Z)-hexadecatrienoyl, 18:3(9Z,12Z,15Z)/16:3(4Z,7Z,10Z)) (rxn34982)
- 4 NADPH + O2 + Oxidizedferredoxin + Monogalactosyldiacylglycerol (1-(9Z,12Z)-octadecadienoyl,2-(7Z,10Z,13Z)-hexadecatrienoyl, 18:2(9Z,12Z)/16:3(7Z,10Z,13Z)) <=> 2 H2O + 4 NADP + Reducedferredoxin + Monogalactosyldiacylglycerol (1-(9Z,12Z,15Z)-octadecatrienoyl,2-(7Z,10Z,13Z)-hexadecatrienoyl, 18:3(9Z,12Z,15Z)/16:3(7Z,10Z,13Z)) (rxn34983)
- 4 NADPH + O2 + Oxidizedferredoxin + Monogalactosyldiacylglycerol (1-(9Z,12Z,15Z)-octadecatrienoyl,2-(7Z,10Z)-hexadecadienoyl, 18:3(9Z,12Z,15Z)/16:2(7Z,10Z)) <=> 2 H2O + 4 NADP + Reducedferredoxin + Monogalactosyldiacylglycerol (1-(9Z,12Z,15Z)-octadecatrienoyl,2-(7Z,10Z,13Z)-hexadecatrienoyl, 18:3(9Z,12Z,15Z)/16:3(7Z,10Z,13Z)) (rxn34984)
- 4 NADPH + O2 + Oxidizedferredoxin + Monogalactosyldiacylglycerol (1-(9Z,12Z)-octadecadienoyl,2-(4Z,7Z,10Z,13Z)-hexadecatetraenoyl, 18:2(9Z,12Z)/16:4(4Z,7Z,10Z,13Z)) <=> 2 H2O + 4 NADP + Reducedferredoxin + Monogalactosyldiacylglycerol (1-(9Z,12Z,15Z)-octadecatrienoyl,2-(4Z,7Z,10Z,13Z)-hexadecatetraenoyl, 18:3(9Z,12Z,15Z)/16:4(4Z,7Z,10Z,13Z)) (rxn34985)
- 4 NADPH + O2 + Oxidizedferredoxin + Monogalactosyldiacylglycerol (1-(9Z,12Z,15Z)-octadecatrienoyl,2-(7Z,10Z,13Z)-hexadecatrienoyl, 18:3(9Z,12Z,15Z)/16:3(7Z,10Z,13Z)) <=> 2 H2O + 4 NADP + Reducedferredoxin + Monogalactosyldiacylglycerol (1-(9Z,12Z,15Z)-octadecatrienoyl,2-(4Z,7Z,10Z,13Z)-hexadecatetraenoyl, 18:3(9Z,12Z,15Z)/16:4(4Z,7Z,10Z,13Z)) (rxn34986)
- 4 NADPH + O2 + Oxidizedferredoxin + Monogalactosyldiacylglycerol (1-(9Z)-octadecenoyl,2-(7Z)-hexadecenoyl, 18:1(9Z)/16:1(7Z)) <=> 2 H2O + 4 NADP + Reducedferredoxin + Monogalactosyldiacylglycerol (1-(9Z)-octadecenoyl,2-(7Z,10Z)-hexadecadienoyl, 18:1(9Z)/16:2(7Z,10Z)) (rxn34987)
- 4 NADPH + O2 + Oxidizedferredoxin + Monogalactosyldiacylglycerol (1-(9Z)-octadecenoyl,2-hexadecanoyl, 18:1(9Z)/16:0) <=> 2 H2O + 4 NADP + Reducedferredoxin + Monogalactosyldiacylglycerol (1-(9Z,12Z)-octadecadienoyl,2-hexadecanoyl, 18:2(9Z,12Z)/16:0) (rxn34988)
- 4 NADPH + O2 + Oxidizedferredoxin + Monogalactosyldiacylglycerol (1-(9Z)-octadecenoyl,2-(7Z)-hexadecenoyl, 18:1(9Z)/16:1(7Z)) <=> 2 H2O + 4 NADP + Reducedferredoxin + Monogalactosyldiacylglycerol (1-(9Z,12Z)-octadecadienoyl,2-(7Z)-hexadecenoyl, 18:2(9Z,12Z)/16:1(7Z)) (rxn34989)
- 4 NADPH + O2 + Oxidizedferredoxin + Monogalactosyldiacylglycerol (1-(9Z)-octadecenoyl,2-(9Z)-hexadecenoyl, 18:1(9Z)/16:1(9Z)) <=> 2 H2O + 4 NADP + Reducedferredoxin + Monogalactosyldiacylglycerol (1-(9Z,12Z)-octadecadienoyl,2-(9Z)-hexadecenoyl, 18:2(9Z,12Z)/16:1(9Z)) (rxn34990)
- 4 NADPH + O2 + Oxidizedferredoxin + Monogalactosyldiacylglycerol (1-(9Z)-octadecenoyl,2-(7Z,10Z)-hexadecadienoyl, 18:1(9Z)/16:2(7Z,10Z)) <=> 2 H2O + 4 NADP + Reducedferredoxin + Monogalactosyldiacylglycerol (1-(9Z,12Z)-octadecadienoyl,2-(7Z,10Z)-hexadecadienoyl, 18:2(9Z,12Z)/16:2(7Z,10Z)) (rxn34991)
- 4 NADPH + O2 + Oxidizedferredoxin + Monogalactosyldiacylglycerol (1-(9Z,12Z)-octadecadienoyl,2-(7Z)-hexadecenoyl, 18:2(9Z,12Z)/16:1(7Z)) <=> 2 H2O + 4 NADP + Reducedferredoxin + Monogalactosyldiacylglycerol (1-(9Z,12Z)-octadecadienoyl,2-(7Z,10Z)-hexadecadienoyl, 18:2(9Z,12Z)/16:2(7Z,10Z)) (rxn34992)
- 4 NADPH + O2 + Oxidizedferredoxin + Monogalactosyldiacylglycerol (1-(9Z)-octadecenoyl,2-(7Z,10Z,13Z)-hexadecatrienoyl, 18:1(9Z)/16:3(7Z,10Z,13Z)) <=> 2 H2O + 4 NADP + Reducedferredoxin + Monogalactosyldiacylglycerol (1-(9Z,12Z)-octadecadienoyl,2-(7Z,10Z,13Z)-hexadecatrienoyl, 18:2(9Z,12Z)/16:3(7Z,10Z,13Z)) (rxn34993)
- 4 NADPH + O2 + Oxidizedferredoxin + Monogalactosyldiacylglycerol (1-(9Z)-octadecenoyl,2-(4Z,7Z,10Z,13Z)-hexadecatetraenoyl, 18:1(9Z)/16:4(4Z,7Z,10Z,13Z)) <=> 2 H2O + 4 NADP + Reducedferredoxin + Monogalactosyldiacylglycerol (1-(9Z,12Z)-octadecadienoyl,2-(4Z,7Z,10Z,13Z)-hexadecatetraenoyl, 18:2(9Z,12Z)/16:4(4Z,7Z,10Z,13Z)) (rxn34994)
- 4 NADPH + O2 + Oxidizedferredoxin + Sulfoquinovosyldiacylglycerol (1-(9Z,12Z)-octadecadienoyl,2-hexadecanoyl, 18:2(9Z,12Z)/16:0) <=> 2 H2O + 4 NADP + Reducedferredoxin + Sulfoquinovosyldiacylglycerol (1-(9Z,12Z,15Z)-octadecatrienoyl,2-hexadecanoyl, 18:3(9Z,12Z,15Z)/16:0) (rxn35091)
- 4 NADPH + O2 + Oxidizedferredoxin + Sulfoquinovosyldiacylglycerol (1-(9Z)-octadecenoyl,2-hexadecanoyl, 18:1(9Z)/16:0) <=> 2 H2O + 4 NADP + Reducedferredoxin + Sulfoquinovosyldiacylglycerol (1-(9Z,12Z)-octadecadienoyl,2-hexadecanoyl, 18:2(9Z,12Z)/16:0) (rxn35092)
- 4 NADPH + O2 + Oxidizedferredoxin + Phosphatidylglycerol (1-(11Z)-octadecenoyl,2-hexadecanoyl, 18:1(11Z)/16:0) <=> 2 H2O + 4 NADP + Reducedferredoxin + Phosphatidylglycerol (1-(11Z)-octadecenoyl,2-(3E)-hexadecenoyl, 18:1(11Z)/16:1(3E)) (rxn35169)
- 4 NADPH + O2 + Oxidizedferredoxin + Phosphatidylglycerol (1-(9Z)-octadecenoyl,2-hexadecanoyl, 18:1(9Z)/16:0) <=> 2 H2O + 4 NADP + Reducedferredoxin + Phosphatidylglycerol (1-(9Z)-octadecenoyl,2-(3E)-hexadecenoyl, 18:1(9Z)/16:1(3E)) (rxn35170)
- 4 NADPH + O2 + Oxidizedferredoxin + Phosphatidylglycerol (1-(9Z,12Z)-octadecadienoyl,2-hexadecanoyl, 18:2(9Z,12Z)/16:0) <=> 2 H2O + 4 NADP + Reducedferredoxin + Phosphatidylglycerol (1-(9Z,12Z)-octadecadienoyl,2-(3E)-hexadecenoyl, 18:2(9Z,12Z)/16:1(3E)) (rxn35171)
- 4 NADPH + O2 + Oxidizedferredoxin + Phosphatidylglycerol (1-(9Z,12Z,15Z)-octadecatrienoyl,2-hexadecanoyl, 18:3(9Z,12Z,15Z)/16:0) <=> 2 H2O + 4 NADP + Reducedferredoxin + Phosphatidylglycerol (1-(9Z,12Z,15Z)-octadecatrienoyl,2-(3E)-hexadecenoyl, 18:3(9Z,12Z,15Z)/16:1(3E)) (rxn35172)
- 4 NADPH + O2 + Oxidizedferredoxin + Phosphatidylglycerol (1-(9Z,12Z)-octadecadienoyl,2-hexadecanoyl, 18:2(9Z,12Z)/16:0) <=> 2 H2O + 4 NADP + Reducedferredoxin + Phosphatidylglycerol (1-(9Z,12Z,15Z)-octadecatrienoyl,2-hexadecanoyl, 18:3(9Z,12Z,15Z)/16:0) (rxn35181)
- 4 NADPH + O2 + Oxidizedferredoxin + Phosphatidylglycerol (1-(9Z)-octadecenoyl,2-hexadecanoyl, 18:1(9Z)/16:0) <=> 2 H2O + 4 NADP + Reducedferredoxin + Phosphatidylglycerol (1-(9Z,12Z)-octadecadienoyl,2-hexadecanoyl, 18:2(9Z,12Z)/16:0) (rxn35182)
- Glycolate + Oxidizedferredoxin <=> Glyoxalate + 2 H+ + Reducedferredoxin (rxn35210)
- Oxidizedferredoxin + 2 Plastocyanin(Cu+) + 2 photon (406 to 454 nm, indigo/blue) <=> Reducedferredoxin + 2 Plastocyanin(Cu2+) (rxn35365)
- Oxidizedferredoxin + 2 Plastocyanin(Cu+) + 2 photon (662 to 691 nm, red) <=> Reducedferredoxin + 2 Plastocyanin(Cu2+) (rxn35367)
- 2 ADP + 2 Phosphate + Chlorophyllide + Oxidizedferredoxin <=> 2 H2O + 2 ATP + Protochlorophyllide + Reducedferredoxin (rxn39679)
- H2O + RCHO + 2 Oxidizedferredoxin <=> Carboxylic acid + 2 H+ + 2 Reducedferredoxin (rxn39794)
- H2O + Glyceraldehyde3-phosphate + 2 Oxidizedferredoxin <=> 3 H+ + 3-Phosphoglycerate + 2 Reducedferredoxin (rxn39795)
- CoA + 3MOP + 2 Oxidizedferredoxin <=> CO2 + H+ + 2 Reducedferredoxin + (S)-2-Methylbutanoyl-CoA (rxn39909)
- H2O + L-Glutamate + 2 Oxidizedferredoxin <=> NH3 + 2-Oxoglutarate + 2 H+ + 2 Reducedferredoxin (rxn39998)
- CoA + 2 Oxidizedferredoxin + 2-Oxo acid <=> CO2 + H+ + Acyl-CoA + 2 Reducedferredoxin (rxn40295, EC 1.2.7.11)
- Reduced coenzyme F420 + 2 Oxidizedferredoxin <=> 2 H+ + Coenzyme F420 + 2 Reducedferredoxin (rxn40355, EC 1.5.7.2)